Organism: Danio rerio
EC: 2.7.7.1, 2.7.7.18
Specific function: Nicotinamide/nicotinate-nucleotide adenylyltransferase that acts as an axon maintenance factor (By similarity). Catalyzes the formation of NAD(+) from nicotinamide mononucleotide (NMN) and ATP. Can also use the deamidated form; nicotinic acid mononucleotide (NaMN) as substrate but with a lower efficiency. Also catalyzes the reverse reaction, i.e. the pyrophosphorolytic cleavage of NAD(+). For the pyrophosphorolytic activity prefers NAD(+), NADH and NaAD as substrates and degrades nicotinic acid adenine dinucleotide phosphate (NHD) less effectively. Axon survival factor required for the maintenance of healthy axons: acts by delaying Wallerian axon degeneration, an evolutionarily conserved process that drives the loss of damaged axons (By similarity).
Domains: CTP_transf_2 (PF01467)

Pathways:
Biosynthesis of cofactors (map01240); NAD(+) biosynthesis; Nicotinate and nicotinamide metabolism (map00760)

Gene Ontology:
Biological process: NAD biosynthetic process
Cellular component: axon; Golgi membrane; Golgi apparatus; cytoplasmic vesicle membrane
Molecular function: nicotinate-nucleotide adenylyltransferase activity; nicotinamide-nucleotide adenylyltransferase activity; ATP binding

References:
PMID 23594743

Protein: Nicotinamide/nicotinic acid mononucleotide adenylyltransferase 2 (gene NMNAT2, UniProt Q6PC93, HMDBP13989); also called NMN/NaMN adenylyltransferase 2, Nicotinamide mononucleotide adenylyltransferase 2, Nicotinate-nucleotide adenylyltransferase 2, NMN adenylyltransferase 2, NaMN adenylyltransferase 2